Organism: Homo sapiens
Source: Surfaceome, subclasses

Members (4):
- SLC29A1, SLC29A2, SLC29A3, SLC29A4

Category: MFS;SLC;SLC29